EC 1.17.4.2: ribonucleoside-triphosphate reductase (BRENDA) (part 3 of 3)
Reaction: 2'-deoxyribonucleoside triphosphate + thioredoxin disulfide + H2O = ribonucleoside triphosphate + thioredoxin

Panosa, A.; Roca, I.; Gibert, I. Ribonucleotide reductases of Salmonella typhimurium: transcriptional regulation and differential role in pathogenesis (2010), PLoS ONE, 5, e11328.
Organisms: Salmonella enterica subsp. enterica serovar Typhimurium
Protein: serovar Typhimurium, inside RAW264.7 macrophages or HeLa cells
Function: transcriptional regulation of RNR classes as well as their differential function during infection of macrophage and epithelial cells, overview; physiological function (role of RNRs during infection of macrophages and epithelial cells, overview. Class II RNR is not responsible for deoxyribonucleotide production during invasion and proliferation inside macrophages and epithelial cells)
Names used: class III RNR

Manzerova, J.; Krymov, V.; Gerfen, G.J. Investigating the intermediates in the reaction of ribonucleoside triphosphate reductase from Lactobacillus leichmannii: An application of HF EPR-RFQ technology (2011), J. Magn. Reson., 213, 32-45.
Organisms: Lactobacillus leichmannii
Protein: rtpR (Q59490)
Cofactors: adenosylcobalamin (in the course of catalysis, the protein active site presents the reacting molecules with an environment that includes a hydrogen bond to the thiyl radical and intervening residues or solvent mediating an exchange coupling between the thiyl radical and cob(II)alamin)
Application: analysis (development of a rapid freeze-quench apparatus for the preparation of millisecond quench time rapid freeze-quench samples which can be packed into small sample tubes used for continuous-wave and pulsed high-frequency electron paramagnetic resonance spectroscopy)
Names used: adenosylcobalamin-dependent ribonucleoside-triphosphate reductase; RTPR

Alnajar, S.; Khadka, B.; Gupta, R. Ribonucleotide reductases from bifidobacteria contain multiple conserved indels distinguishing them from all other organisms In silico analysis of the possible role of a 43 aa bifidobacteria-specific insert in the class III RNR homolog (2017), Front. Microbiol., 8, 1409 .
Organisms: Bifidobacterium longum
Function: comparative analyses of ribonucleotide reductase homologs. Results of homology modeling studies indicate that most of the bifidobacteria-specific conserved signature indels are located within the surface loops of the ribonucleotide reductases, and of these, a large 43 amino acid insert in the class III ribonucleotide reductase homolog forms an extension of the allosteric regulatory site known to be essential for protein function. Preliminary docking studies suggest that this large conserved signature indels may be playing a role in enhancing the stability of the RNR dimer complex
Names used: class Ib ribonucleotide reductase; class Ib RNR; nrdD

Aurelius, O.; Johansson, R.; Bagenholm, V.; Lundin, D.; Tholander, F.; Balhuizen, A.; Beck, T.; Sahlin, M.; Sjoeberg, B.M.; Mulliez, E.; Logan, D.T. The crystal structure of Thermotoga maritima class III ribonucleotide reductase lacks a radical cysteine pre-positioned in the active site (2015), PLoS ONE, 10, e0128199 .
Organisms: Thermotoga maritima
Protein: TM_0385 (Q9WYL6)
Substrates and products: CTP + reduced thioredoxin -> dCTP + oxidized thioredoxin + H2O
Crystal structure: crystal structure alone and in several complexes, including with the allosteric effector dATP and its cognate substrate CTP
Names used: class III ribonucleotide reductase; class III RNR

Arnaoutov, A.; Dasso, M. Enzyme regulation. IRBIT is a novel regulator of ribonucleotide reductase in higher eukaryotes (2014), Science, 345, 1512-1515 .
Organisms: Homo sapiens
Inhibitors (-): IRBIT (IRBIT is a conserved metazoan protein implicated in diverse functions. IRBIT consists of a putative enzymatic domain that has similarity to S-adenosylhomocysteine hydrolase and an essential N-terminal domain of 104 amino acids. It forms a dATP-dependent complex with ribonucleotide reductase, which stabilizes dATP in the activity site of ribonucleotide reductase and thus inhibits the enzyme. Formation of the ribonucleotide reductase-IRBIT complex is regulated through phosphorylation of IRBIT, and ablation of IRBIT expression in HeLa cells causes imbalanced dNTP pools and altered cell cycle progression. Under normal physiological conditions, where ATP levels are high, such inhibition can only be achieved when binding of IRBIT is strengthened by phosphorylation)
Source tissue: HeLa cell